Curated chemical-gene interactions, Comparative Toxicogenomics Database
Organism: Equus caballus

The compound results in decreased activity of protein:
- BCHE (PMID 31194956)

Compound: prunin (MeSH C506622)
